Organism: Homo sapiens
Source: CORUM
Cell line: HeLa cells, HEK293T cells
Purification: fluorescence technology; western blot
Reference: PMID 11304536

Subunits (2):
- HDAC5 (histone deacetylase 5): Histone deacetylase 5
- NCOR2 (nuclear receptor corepressor 2): Nuclear receptor corepressor 2

Complex: HDAC5-NCOR2 complex
The silencing mediator for retinoic acid and thyroid hormone receptors (SMRT/NCOR2) mediates transcriptional repression by recruiting histone deacetylases (HDACs) to the DNA-bound nuclear receptor complex. SMRTe actively translocates HDAC4 from cytoplasm into the nucleus, and HDAC5 from nucleoplasm into nuclear speckles (PMID: 11304536). SMRTe (Q9Y618-4) is a splice variant of NCOR2.
Synonyms: HDAC5-SMRTe complex
Functions: nuclear speck; histone deacetylase binding
